SIB 1893
organism not stated, Comparative Toxicogenomics Database, MeSH C120148

Interactions in context:
- SIB 1893 binds to and results in decreased activity of GRM5 protein (PMID 10854901)
